A biotransformation pathway from the EAWAG-BBD package
Bromoxynil (3,5-dibromo-4-hydroxybenzonitrile) is a herbicide used for post-emergent control of annual broadleaf weeds by inhibiting photosynthesis in the target plants. It has been used to control weeds in cereal, corn, sorghum, onions, flax, mint, turf, and on non-cropland. Anomalies in rat fetuses exposed to bromoxynil suggest that it is a teratogen. Workers chronically exposed to bromoxynil over a year long span showed symptoms of weight loss, fever, vomiting, headache, and urinary problems. Bromoxynil is a Restricted Use Pesticide (RUP), not registered for homeowner use. Bromoxynil has a low persistence in soil (EXTOXNET, June 1996, Bromoxynil Pesticide Information Profile). The left-most pathway for bromoxynil oxidation to 3-oxoadipate is based on [http://www.ncbi.nlm.nih.gov/pubmed/1610174|Topp et al. (1992)], who propose that bromoxynil is degraded by the same enzymes which degrade PCP. The proposed pathway for bromoxynil oxidation to 3,5-dibromo-4-hydroxybenzoate is based on [http://www.ncbi.nlm.nih.gov/pubmed/1505868|Vokounova et al. (1992)], [http://www.ncbi.nlm.nih.gov/pubmed/3530133|McBride et al. (1986)], and [http://www.ncbi.nlm.nih.gov/pubmed/2834373|Stalker et al. (1988)]. [http://www.ncbi.nlm.nih.gov/pubmed/9726864|Verhagen et al. (1998)] suggest that 3,5-dibromo-4-hydroxybenzoate can be decarboxylated to 2,6-dibromophenol when incubated in methanogenic sludge.

Pathway: Bromoxynil (an/aerobic) (enviPath, EAWAG-BBD).